Pathway figure: Signaling from LMP1 and TLR to IRF7 activation
Paper: TRAF6 and the Three C-Terminal Lysine Sites on IRF7 Are Required for Its Ubiquitination-Mediated Activation by the Tumor Necrosis Factor Receptor Family Member Latent Membrane Protein 1 . Shunbin Ning, et al. Mol Cell Biol. 2008 Oct;28(20):6536-6546. PMC2577435, F9
Automatic matches of the figure's words to Homo sapiens gene names (unchecked): TLR9, TLR7, MYD88, TRAF2, TRAF6, IRF7

Caption: Signaling from LMP1 and TLR to IRF7 activation. Shown is a scheme of the signaling cascade from LMP1 or TLR to activation of IRF7. LMP1 recruits TRAF6 through TRAF2. The latter protein may act as an E3 ligase for K63-linked ubiquitination of RIP1, which is required for downstream ubiquitination of IRF7 by TRAF6. TLR7/9 recruits TRAF6 through the adaptor protein MyD88. Although RIP1 is not required for TLR3/4 signaling for activation of IRF3 (), it may be involved in TLR3 signaling leading to IRF7 activation (Michelle Kelliher, personal communication). After recruitment, TRAF6 is auto-ubiquitinated and activated upon dimerization or oligomerization. Then, TRAF6 ubiquitinates and activates IRF7 through K63-Ub chains (pathway 1), which may recruit an IRF7 kinase (IKKα, IKKɛ, TANK-binding kinase 1, or IL-1 receptor-associated kinase 1) for IRF7 phosphorylation. And TRAF6-mediated ubiquitination may also regulate the activity of an IRF7 kinase (pathway 2). Solid arrows indicate regulatory pathways identified, and dashed arrows indicate pathways which are proposed but still under study. P, phosphorylated.
